Eps8-Abi1-Sos1
Signalling relations curated in SPIKE. Organism: Homo sapiens.
complex with RACGEF activity that is activated by pik3ra (p85) pip3

- Complex with members: SOS1, EPS8, ABI1
- Downstream: Eps8-Abi1-Sos1 activates (+) RAC1. The recruitment of p85 to the Eps8-Abi1-Sos-1 complex and phosphatidylinositol 3, 4, 5  phosphate (PIP3), the catalytic product of PI3K are indispensable for the activation of Rac and Rac-dependent actin remodeling in vivo. [Innocenti 2003, PMID 12515821]